MRGPRX2 (MAS-related GPR, member X2)
Signalling relations curated in SPIKE. Organism: Homo sapiens.

- Member of: Rhodopsin-delta (family)